Organism: Methanosphaerula palustris (strain ATCC BAA-1556 / DSM 19958 / E1-9c)

Sub-pathway: glycine from L-serine
Step 1 of 1: Serine hydroxymethyltransferase, gene glyA (Mpal_0745), UniProt B8GG35, EC 2.1.2.1
  (6R)-5,10-methylene-5,6,7,8-tetrahydrofolate + glycine + H2O = (6S)-5,6,7,8-tetrahydrofolate + L-serine [RHEA:15481]
  Cofactors: pyridoxal 5'-phosphate
  Location: Cytoplasm
  Function: Catalyzes the reversible interconversion of serine and glycine with tetrahydrofolate (THF) serving as the one-carbon carrier. Also exhibits THF-independent aldolase activity toward beta-hydroxyamino acids, producing glycine and aldehydes, via a retro-aldol mechanism.
  Evidence for the pathway: by sequence model

Pathway: glycine biosynthesis (amino-acid biosynthesis) in Methanosphaerula palustris (strain ATCC BAA-1556 / DSM 19958 / E1-9c).
